Organism: Thermotogales bacterium TBF 19.5.1
Source: RegPrecise 3
Regulator type: Transcription factor
Regulation mode: repressor
Size: 12 genes in 4 operons
Method: comparative genomics reconstruction; positions are relative to the first gene's start codon

Regulated operons:
Operon hycD
  Site: TTGATAGAAAATTCACAA at -57 (score 4.7)
  hycD (Kole_0172): NAD-reducing Fe-hydrogenase, subunit HycD (EC 1.12.7.2)
Operon dnaX-TM0687-gap-pgk-tpi
  Site: TaGTtAAtAaTTTCACAA at -90 (score 5.4)
  dnaX (Kole_2018): DNA polymerase III subunits gamma and tau
  TM0687 (Kole_2019): conserved probable DNA binding protein, similar to YbaB family
  gap (Kole_2020): NAD-dependent glyceraldehyde-3-phosphate dehydrogenase (EC 1.2.1.12)
  pgk (Kole_2021): Phosphoglycerate kinase (EC 2.7.2.3)
  tpi (Kole_2022): Triosephosphate isomerase (EC 5.3.1.1)
Operon adhA
  Sites: cTGTGAAAAaaTTCACAt at -111 (score 4.8); AAGTGAAAAAATTCACAA at -33 (score 5.2)
  adhA (Kole_0742): Alcohol dehydrogenase (EC 1.1.1.1), Fe-dependent
Operon hycA-hycB-hycC-hycE-hycF
  Site: aaGTGAAAtaaaTaACAt at -71 (score 4.6)
  hycA (Kole_0180): NAD-reducing Fe-hydrogenase, subunit HycA (EC 1.12.7.2)
  hycB (Kole_0181): NAD-reducing Fe-hydrogenase, subunit HycB (EC 1.12.7.2)
  hycC (Kole_0182): NAD-reducing Fe-hydrogenase, subunit HycC (EC 1.12.7.2)
  hycE (Kole_0183): NAD-reducing Fe-hydrogenase, subunit HycE (EC 1.12.7.2)
  hycF (Kole_0184): NAD-reducing Fe-hydrogenase, subunit HycF (EC 1.12.7.2)

Regulon: Rex regulon
Biological process: Energy metabolism
Effector: NADH
Regulator family: Rex
Regulator locus tag: Kole_1558
Regulog: Rex - Thermotogales
